# (4-alkanoyl-5-oxo-2,5-dihydrofuran-3-yl)methyl phosphate reductase
KEGG ortholog K22462
Symbol: bprA
EC: 1.3.1.113

[Functional classification]
  KEGG Orthology (KO) > Not Included in Pathway or Brite > Unclassified: metabolism > Enzymes with EC numbers
  Enzymes > 1. Oxidoreductases > 1.3  Acting on the CH-CH group of donors > 1.3.1  With NAD+ or NADP+ as acceptor > 1.3.1.113  (4-alkanoyl-5-oxo-2,5-dihydrofuran-3-yl)methyl phosphate reductase

[Cross-references]
  COG: COG0702

[References]
  Kato JY et al. Biosynthesis of gamma-butyrolactone autoregulators that switch on secondary metabolism and morphological development in Streptomyces. Proc Natl Acad Sci U S A 104:2378-83 (2007) doi:10.1073/pnas.0607472104
